Candidate Homo sapiens genes, from OCR of the figure and alias matching: CSH1, PTGS1, FEN1, SPTLC2, SPTLC1, MED23, ABCC9, DHPS, PIEZO1, GLI3, PCBD1, GDF1, CCL4, CERS1, CCL4L1, PPFIA1, LIAS, STK11IP, FA2H

Caption: Biosynthetic pathway of sphingolipids in S. cerevisiae. Precursors, products, and proteins required for the individual enzymatic steps are shown. DHS, dihydrosphingosine; PHS, phytosphingosine; IPC, inositolphosphorylceramide.
Paper: Kei1: A Novel Subunit of Inositolphosphorylceramide Synthase, Essential for Its Enzyme Activity and Golgi Localization. Keisuke Sato, et al. Mol Biol Cell. 2009 Oct 15;20(20):4444-4457. PMC2762142, F1
Pathway figure: Biosynthetic pathway of sphingolipids in S
